Origins and implications of pluripotent stem cell variability and heterogeneity
Origins and implications of pluripotent stem cell variability and heterogeneity. Patrick Cahan, et al. Nat Rev Mol Cell Biol. ;14(6):357-368. PMC3980962, Figure 1

A model representing our current understanding of the maintenance of the pluripotent state in mouse pluripotent stem cells. The transcription factors OCT4, SOX2 and NANOG (commonly referred to as OSN) form an autoregulated core that upregulates other pluripotency factors, as well as signalling pathways of ectoderm or mesendoderm fates and the pro-differentiation MAPK1 pathway. At the same time, OSN factors repress lineage-specific programmes (in concert with Polycomb group (PcG) chromatin regulators). When cultured in the presence of LIF (leukaemia inhibitory factor; which acts through STAT3 (signal transducer and activator of transcription 3)) and BMP4 (bone morphogenetic protein 4; which acts through ID (inhibitor of differentiation) and SMAD1), MAPK1-enabled differentiation is blocked in mouse embryonic stem (ES) cells. Perturbations to the pluripotency network are likely to have distinct functional consequences for in vitro differentiation depending on which part of the network is affected. Disruptions to the differentiation signalling cascade infrastructures (red boxes) are more likely to be apparent at the expression level in the pluripotent state, whereas disruptions to either lineage commitment and differentiation programmes or genetic programmes responsible for rapidly repressing the pluripotency network upon differentiation (blue boxes) are more likely to remain silent until directed to differentiate. FGF, fibroblast growth factor; MEP, mesendodermal progenitor; miR, micro RNA; EP, ectodermal progenitor; OLIG2, oligodendrocyte transcription factor 2; OTX1, orthodenticle homolog 1; RBL2, retinoblastoma-like 2; TBX3, T box 3; ZIC2, zinc-finger protein of the cerebellum 2.

Candidate Homo sapiens genes, from OCR of the figure and alias matching: BMP4, SMAD1, LIF, STAT3, FGF4, SOX2, NANOG, OTX1, OLIG2, ZIC2, SOX6, TBX3, RBL2
